The A15.5L Viroporin (A15.5L-VP) Family (TC 1.A.143)

Transporter Classification Database family. Class 1: Channels/Pores; subclass 1.A: α-Type Channels.

The A15.5L Viroporin (A15.5L-VP) Family This family has been examined, first, showing that its characterized member is a small transmembrane protein of 53 aas and 2 TMS (residues 7 - 24 and 30 - 50). Second, it has been shown to have ion channel activity (Basu et al. 2023). Third, its 3-D transmembrane structure has been predicted using alpha-fold.